Organism: Arabidopsis thaliana
Source: ATRM (Arabidopsis Transcriptional Regulatory Map)

Activated targets (3):
- FRO2 (AT1G01580), ferric reduction oxidase 2: PMID 15556641, 16117851, 16790430, 15539473, 19017117, 19154225
- AHA7 (AT3G60330), H[+]-ATPase 7: PMID 19154225
- ATIREG2 (AT5G03570), iron regulated 2: PMID 16790430

Repressed targets (1):
- MTPA2 (AT3G58810), metal tolerance protein A2: PMID 16709200

Regulon: FRU regulon
Regulator gene: AT2G28160, FER-like regulator of iron uptake
